ACOX1 (Homo sapiens): relations recorded in Recon X
These relations were computed from reaction records, so a cited paper may support only one of the underlying steps.

ACOX1 catalyses a step that follows the step catalysed by ABCD1 [PMID 7876265, 8159712, 8656081, 8663162, 11124748, 11411544 and 11 more]; ABCD2 [PMID 11124748, 17039367, 17458872, 18536048, 18854420, 20626744]; ACAA1 [PMID 1047780, 1679347, 6766863, 7775433, 7876265, 7923814 and 13 more]; ACAA2 [PMID 1047780, 7775433, 7923814, 8973539, 9568246, 9920399 and 7 more]; ACADL [PMID 1047780, 7775433, 8973539, 9469587, 9819701, 10407780 and 3 more]; ACADM [PMID 1047780, 7775433, 8973539, 9469587, 9819701, 10407780 and 2 more]; ACADS [PMID 7775433, 10407780]; ACADSB [PMID 1047780, 8973539, 9469587, 9819701, 10407780, 11135616 and 1 more]; ACAT2 [PMID 3821403, 7876265, 9827430, 10709653, 11108725, 11124748 and 9 more]; ACO1 [PMID 7061426, 7150652, 8717435, 11768308, 16906315]; ACO2 [PMID 7061426, 7150652, 8717435, 11768308, 16906315]; ACOT2 [PMID 3821403, 7876265, 9827430, 10092594, 10709653, 10944470 and 10 more]; ACOT4 [PMID 3821403, 7876265, 9153233, 9827430, 10092594, 10578051 and 21 more]; ACOT8 [PMID 1121274, 3746130, 3821403, 6378901, 7876265, 9153233 and 25 more]; ACOX2 [PMID 1047780, 8973539, 10407780, 11135616, 11181649, 11356167]; ACOX3 [PMID 1047780, 8973539, 10407780, 11135616, 11356167]; ACSL1 [PMID 1047780, 3821403, 7649996, 7876265, 8973539, 9271077 and 23 more]; ACSL3 [PMID 1047780, 3821403, 7649996, 7876265, 8973539, 9271077 and 23 more]; ACSL4 [PMID 1047780, 3821403, 7649996, 7876265, 8973539, 9271077 and 23 more]; ACSL5 [PMID 1047780, 3821403, 7649996, 7876265, 8973539, 9271077 and 23 more]; ACSS1 [PMID 7061426, 7150652, 8717435, 11768308, 16906315]; ACSS2 [PMID 7061426, 7150652, 8717435, 11768308, 16906315]; ACSS3 [PMID 7061426, 7150652, 8717435, 11768308, 16906315]; ADH1A [PMID 1047780, 8973539, 11135616]; ADH1B [PMID 1047780, 8973539, 11135616].
ACOX1 catalyses a step that follows the step catalysed by ADH1C [PMID 1047780, 8973539, 11135616]; ADH4 [PMID 1047780, 8973539, 11135616]; ADH5 [PMID 1047780, 8973539, 11135616]; ADH6 [PMID 1047780, 8973539, 11135616]; ADH7 [PMID 1047780, 8973539, 11135616]; AK5 [PMID 10215863, 11768308]; ALDOB [PMID 1735445, 1988962, 2355017, 3821403, 6361812, 7876265 and 14 more]; ALDOC [PMID 1735445, 1988962, 2355017, 3821403, 6361812, 7876265 and 14 more]; AMACR [PMID 9271077, 10709654, 11060344, 11060359, 11356164, 11864182]; BAAT [PMID 3821403, 7876265, 9153233, 9827430, 10092594, 10578051 and 21 more]; CMPK1 [PMID 10462544, 11768308, 11912132]; CPT2 [PMID 1528846, 1988962, 7775433, 8973539, 10407780, 11356167]; CRAT [PMID 3821403, 7654220, 7829107, 7876265, 9827430, 10709653 and 11 more]; CROT [PMID 2005, 3821403, 7829107, 7876265, 9827430, 10709653 and 12 more]; DBI [PMID 8001684, 9827430, 11859412, 15060085, 16908521, 20511713]; ECHS1 [PMID 1047780, 7775433, 7923814, 8973539, 9568246, 9920399 and 3 more]; ECI1 [PMID 7775433, 8973539, 10407780, 11356167]; ECI2 [PMID 7775433, 8973539, 10407780, 11356167]; EHHADH [PMID 7775433, 7876265, 8159712, 10407780, 11411544, 17458872 and 2 more]; ETFA [PMID 1047780, 3170610, 7601336, 8973539, 10407780, 11135616 and 1 more]; ETFB [PMID 1047780, 3170610, 7601336, 8973539, 10407780, 11135616 and 1 more]; GLYAT [PMID 7775433, 10079066, 10407780, 10903396]; GNPAT [PMID 3821403, 7876265, 9459311, 9827430, 10709653, 11124748 and 9 more]; HADH [PMID 7775433, 8973539, 10407780, 11356164, 11356167]; HADHB [PMID 1047780, 7639525, 7775433, 7923814, 8973539, 9568246 and 7 more].
ACOX1 catalyses a step that follows the step catalysed by HSD17B10 [PMID 7775433, 8973539, 10407780, 11356164, 11356167]; HSD17B4 [PMID 7775433, 7876265, 8159712, 8973539, 10407780, 11124748 and 6 more]; IDH1 [PMID 1735445, 1988962, 2355017, 3821403, 6361812, 7876265 and 13 more]; IDH2 [PMID 1735445, 1988962, 2355017, 3821403, 6361812, 7876265 and 13 more]; ITPA [PMID 1735445, 1988962, 2355017, 3821403, 6361812, 7876265 and 13 more]; NME1 [PMID 11768308]; NME2 [PMID 11768308]; NME3 [PMID 11768308]; NME6 [PMID 11768308]; OTC [PMID 7061426, 7150652, 8717435, 11768308, 16906315]; RRM1 [PMID 11768308, 14729598]; RRM2 [PMID 11768308, 14729598]; SCP2 [PMID 3821403, 7876265, 9827430, 10706581, 10709653, 11124748 and 10 more]; SDHA [PMID 1047780, 6945861, 8973539, 10407780, 11135616, 11356167]; SDHB [PMID 1047780, 6945861, 8973539, 10407780, 11135616, 11356167]; SDHC [PMID 1047780, 6945861, 8973539, 10407780, 11135616, 11356167]; SDHD [PMID 1047780, 6945861, 8973539, 10407780, 11135616, 11356167]; SLC25A19 [PMID 11226231, 11768308]; SLC27A2 [PMID 1047780, 3821403, 7649996, 7876265, 8973539, 9271077 and 25 more]; TUBA8 [PMID 1047780, 7775433, 7923814, 8973539, 9568246, 9920399 and 9 more].
ACOX1 catalyses a step that precedes the step catalysed by ABCD1 [PMID 17039367, 18854420]; ACAA1 [PMID 1047780, 3821403, 7649996, 7775433, 7876265, 7923814 and 26 more]; ACAA2 [PMID 1047780, 7775433, 7923814, 8973539, 9568246, 9920399 and 5 more]; ACAD10 [PMID 1047780, 2565344, 3035565, 7698750, 8276399, 8973539 and 6 more]; ACAD11 [PMID 1047780, 2565344, 3035565, 7698750, 8276399, 8973539 and 6 more]; ACAD8 [PMID 1047780, 2565344, 3035565, 7698750, 8276399, 8973539 and 7 more]; ACAD9 [PMID 1047780, 2565344, 3035565, 7698750, 8276399, 8973539 and 6 more]; ACADL [PMID 1047780, 7775433, 8973539, 9469587, 9819701, 10407780 and 3 more]; ACADM [PMID 1047780, 1730577, 1912723, 2565344, 3035565, 7318031 and 15 more]; ACADS [PMID 1047780, 2565344, 3035565, 7698750, 8276399, 8973539 and 8 more]; ACADSB [PMID 1047780, 2565344, 3035565, 7698750, 8276399, 8973539 and 9 more]; ACADVL [PMID 1047780, 8973539, 9510849, 10407780, 11135616, 11356167 and 5 more]; ACAT2 [PMID 3821403, 7876265, 9827430, 10709653, 11108725, 11124748 and 9 more]; ACOT2 [PMID 10092594, 10944470]; ACOT4 [PMID 9153233, 9827430, 10092594, 10578051, 11124748, 15007068 and 4 more]; ACOT8 [PMID 9153233, 9827430, 10092594, 10578051, 11124748, 12651823 and 5 more]; ACOX2 [PMID 7775433, 10407780]; ACOX3 [PMID 1047780, 7775433, 8973539, 10407780, 11135616, 11356167]; ACSL1 [PMID 1047780, 8973539, 9784915, 10407780, 10479480, 10675551 and 3 more]; ACSL3 [PMID 1047780, 8973539, 9784915, 10407780, 10479480, 10675551 and 3 more]; ACSL4 [PMID 1047780, 8973539, 9784915, 10407780, 10479480, 10675551 and 3 more]; ACSL5 [PMID 1047780, 8973539, 9784915, 10407780, 10479480, 10675551 and 3 more]; ADH1A [PMID 1047780, 8973539, 11135616]; ADH1B [PMID 1047780, 8973539, 11135616]; ADH1C [PMID 1047780, 8973539, 11135616].
ACOX1 catalyses a step that precedes the step catalysed by ADH4 [PMID 1047780, 8973539, 11135616]; ADH5 [PMID 1047780, 8973539, 11135616]; ADH6 [PMID 1047780, 8973539, 11135616]; ADH7 [PMID 1047780, 8973539, 11135616]; AK5 [PMID 10215863, 11768308]; ALDOB [PMID 1735445, 1988962, 2355017, 6361812, 7892212]; ALDOC [PMID 1735445, 1988962, 2355017, 6361812, 7892212]; BAAT [PMID 9153233, 10092594, 10578051, 11124748, 16103133, 16940157]; BCKDHA [PMID 7649996, 7775433, 9665099, 9862787, 10407780, 10709654 and 5 more]; BCKDHB [PMID 7649996, 7775433, 9665099, 9862787, 10407780, 10709654 and 5 more]; CAT [PMID 1657986, 1999334, 3755525, 3821403, 7649996, 7775433 and 35 more]; CHDH [PMID 1047780, 8973539, 10407780, 11135616, 11356167, 15321791]; CMPK1 [PMID 10462544, 11768308, 11912132]; CRAT [PMID 3821403, 7829107, 7876265, 9827430, 10709653, 11124748 and 9 more]; CROT [PMID 2005, 9827430, 11356164, 11411544, 12651823, 15060085 and 1 more]; DECR1 [PMID 11356170]; DECR2 [PMID 7775433, 10407780, 11514237, 12054595, 17458872, 18536048]; DLD [PMID 7649996, 7775433, 9665099, 9862787, 10407780, 10709654 and 5 more]; DMGDH [PMID 1047780, 1123190, 8973539, 10407780, 10767172, 11135616 and 1 more]; ECH1 [PMID 7775433, 10407780]; ECHS1 [PMID 1047780, 1121275, 1730577, 1912723, 7318031, 7649996 and 16 more]; ECI1 [PMID 7775433, 8973539, 10407780, 11356164, 11356167]; ECI2 [PMID 2303409, 7775433, 8973539, 10407780, 10419495, 10709653 and 6 more]; GCDH [PMID 1047780, 8973539, 10407780, 11135616, 11356167]; GPD2 [PMID 1047780, 8549872, 8973539, 10407780, 11135616, 11356167 and 1 more].
ACOX1 catalyses a step that precedes the step catalysed by GPX4 [PMID 7649996, 7775433, 9862787, 10407780, 10709654, 11356164 and 4 more]; HADH [PMID 1047780, 7775433, 8973539, 10407780, 11135616, 11356164 and 3 more]; HADHB [PMID 1047780, 7649996, 7775433, 7923814, 8973539, 9568246 and 11 more]; HSD17B10 [PMID 7775433, 8973539, 10407780, 11356164, 11356167]; HSD17B4 [PMID 486181, 1651711, 6798973, 7775433, 7876265, 8656081 and 15 more]; IDH1 [PMID 1735445, 1988962, 2355017, 6361812, 7892212]; IDH2 [PMID 1735445, 1988962, 2355017, 6361812, 7892212]; ITPA [PMID 1735445, 1988962, 2355017, 6361812, 7892212, 8973539 and 2 more]; IVD [PMID 1047780, 8973539, 9214289, 10407780, 11135616, 11356167]; NME1 [PMID 11768308]; NME2 [PMID 11768308]; NME3 [PMID 11768308]; NME6 [PMID 11768308]; NT5C2 [PMID 8450671, 11768308]; PIPOX [PMID 1047780, 8973539, 10407780, 10444331, 11135616, 11356167]; PRDX3 [PMID 7649996, 7775433, 9862787, 10407780, 10709654, 11356164 and 4 more]; PRODH [PMID 1047780, 8973539, 10192398, 10407780, 11135616, 11356167]; SARDH [PMID 1047780, 8973539, 10407780, 10444331, 11135616, 11356167]; SDHA [PMID 1047780, 6945861, 8973539, 10407780, 11135616, 11356167]; SDHB [PMID 1047780, 6945861, 8973539, 10407780, 11135616, 11356167]; SDHC [PMID 1047780, 6945861, 8973539, 10407780, 11135616, 11356167]; SDHD [PMID 1047780, 6945861, 8973539, 10407780, 11135616, 11356167]; SLC25A19 [PMID 11226231, 11768308]; SLC27A2 [PMID 1047780, 8973539, 9784915, 10407780, 10479480, 10675551 and 3 more]; TUBA8 [PMID 1047780, 2303409, 7649996, 7775433, 7923814, 8973539 and 22 more].
ACOX1 controls consumption of (15Z)-tetracosenoyl-CoA [PMID 20626744]; (2S,6R,10R)-Trimethyl-hendecanoyl-CoA [PMID 9271077, 11356164]; (4Z,7Z,10Z,13Z,16Z)-docosapentaenoyl-CoA [PMID 17458872, 18536048]; (4Z,7Z,10Z,13Z,16Z,19Z)-docosahexaenoyl-CoA; (5Z,8Z,11Z,14Z,17Z)-icosapentaenoyl-CoA; (6Z,9Z,12Z,15Z)-octadecatetraenoyl-CoA [PMID 20558530]; (6Z,9Z,12Z,15Z,18Z)-tetracosapentaenoyl-CoA; (6Z,9Z,12Z,15Z,18Z,21Z)-tetracosahexaenoyl-CoA [PMID 8656081, 11500517, 11734571]; (9Z,12Z,15Z,18Z)-tetracosatetraenoyl-CoA; (9Z,12Z,15Z,18Z,21Z)-Tetracosaheptaenoyl-CoA; 2'-deoxyadenosine 5'-monophosphate(2-) [PMID 11768308]; 4,8,12-trimethyltridecanoyl-CoA(4-) [PMID 9271077, 11356164]; FAD [PMID 1047780, 8973539, 10407780, 11135616, 11356167]; adipoyl-CoA [PMID 9827430, 15060085]; arachidonoyl-CoA(4-) [PMID 7775433, 10407780]; coenzyme A(4-) [PMID 3821403, 7876265, 9827430, 10709653, 11124748, 11296696 and 8 more]; dADP(3-) [PMID 11768308]; decanoyl-CoA(4-) [PMID 11411544]; gamma-linolenoyl-CoA(4-) [PMID 7775433, 10407780]; hexacosanoyl-CoA [PMID 7876265, 17458872]; icosanoyl-CoA; lauroyl-CoA(4-) [PMID 11411544]; myristoyl-CoA(4-) [PMID 11411544]; octanoyl-CoA(4-) [PMID 11411544]; palmitoleoyl-CoA(4-) [PMID 1047780, 8973539, 11135616].
ACOX1 controls consumption of palmitoyl-CoA(4-) [PMID 7876265, 8159712, 11411544]; stearoyl-CoA(4-); tetracosanoyl-CoA.
ACOX1 controls production of (2-trans,6-cis)-dodeca-2,6-dienoyl-CoA [PMID 7775433, 11356164]; (3Z,6Z)-dodecadienoyl-CoA [PMID 20558530]; (4Z,7Z,10Z,13Z,16Z)-docosapentaenoyl-CoA; (4Z,7Z,10Z,13Z,16Z,19Z)-docosahexaenoyl-CoA; (5Z,8Z,11Z,14Z,17Z)-icosapentaenoyl-CoA; (6Z,9Z,12Z,15Z)-octadecatetraenoyl-CoA; (7Z,10Z,13Z,16Z,19Z)-docosapentaenoyl-CoA; (E)-2,3-didehydropristanoyl-CoA [PMID 9271077, 11356164]; (E)-hexadec-2-enoyl-CoA(4-) [PMID 7876265, 8159712]; 2'-deoxyadenosine 5'-monophosphate(2-) [PMID 11768308]; 3alpha,7alpha,12alpha-trihydroxy-5beta-cholest-24-en-26-oyl-CoA [PMID 10709654]; FAD [PMID 1047780, 8973539, 10407780, 11135616, 11356167]; acetyl-CoA(4-) [PMID 3821403, 7876265, 9827430, 10709653, 11124748, 11296696 and 8 more]; adipoyl-CoA [PMID 9827430, 15060085]; arachidonoyl-CoA(4-); butyryl-CoA(4-) [PMID 11356164]; cis-dodec-3-enoyl-CoA(4-) [PMID 10709653, 11296696, 11330072, 16766224]; dADP(3-) [PMID 11768308]; decanoyl-CoA(4-) [PMID 11411544]; gamma-linolenoyl-CoA(4-); hydrogen peroxide [PMID 3821403, 7649996, 7775433, 7876265, 8159712, 8656081 and 24 more]; icosanoyl-CoA [PMID 11124748]; lauroyl-CoA(4-) [PMID 11411544]; myristoyl-CoA(4-) [PMID 7876265, 11411544]; octanoyl-CoA(4-) [PMID 11411544].
ACOX1 controls production of palmitoleoyl-CoA(4-) [PMID 1047780, 8973539, 11135616]; palmitoyl-CoA(4-); stearoyl-CoA(4-); succinyl-CoA(5-) [PMID 9827430, 15060085]; tetracosanoyl-CoA.
ACOX1 is in a complex with ACAA1; EHHADH; HSD17B4; TUBA8.